Organism: Homo sapiens

Regulation collected from pathway and interaction resources:
1. HP (Haptoglobin) acts on [this gene product] [CellTalkDB, HPRD, connectomeDB2020; PMID 25389409, 11854028, 27294203]
2. CSNK2B (Casein kinase II subunit beta) activates [this gene product] [HPRD, Lit-BM-17, PhosphoSite, SIGNOR, SPIKE; PMID 11298324, 16713569]
3. PRKCA (Protein kinase C alpha type) acts on [this gene product] [HPRD, HPRD-phos, PhosphoPoint, PhosphoSite, SIGNOR, iPTMnet; PMID 11298324, 20166139]
4. TNFSF12 (Tumor necrosis factor ligand superfamily member 12) acts on [this gene product] [NetPath, connectomeDB2020; PMID 17548657, 19473660]
5. HBA1 (Hemoglobin subunit alpha) activates [this gene product] [SIGNOR; PMID 16522161]
6. HBB (Hemoglobin subunit beta) activates [this gene product] [SIGNOR; PMID 16522161]
7. HMGB1 (High mobility group protein B1) acts on [this gene product] [CellTalkDB; PMID 28464519]
8. Signalling regulators without a cited paper, each inhibits [this gene product]: PF4 [Wang]; PPP1R14A [KEGG]
9. Signalling regulators without a cited paper, each activates [this gene product]: PRKG1 [KEGG]
10. Signalling regulators without a cited paper, each activates (majority of sources) or inhibits [this gene product]: ROCK1 [KEGG]
11. AR (Androgen receptor) regulates transcription of [this gene product] [HTRIdb; PMID 20610535]
12. CEBPA (CCAAT/enhancer-binding protein alpha) induces transcription of [this gene product] [TRRUST, DoRothEA confidence D; PMID 10725797]
13. E2F4 (Transcription factor E2F4) regulates transcription of [this gene product] [HTRIdb; PMID 17531812]
14. ETS2 (Protein C-ets-2) induces transcription of [this gene product] [RegNetwork, TRED, TRRUST, DoRothEA confidence A; PMID 10725797]
15. SP1 (Transcription factor Sp1) induces transcription of [this gene product] [RegNetwork, TRED, TRRUST, DoRothEA confidence A; PMID 10725797]
16. SPI1 (Transcription factor PU.1) induces transcription of [this gene product] [ARACNe-GTEx, PAZAR, RegNetwork, TRED, TRRUST, DoRothEA confidence A; PMID 10725797]
17. Phosphorylation at Thr1072 by PRKCA [HPRD, KEA; PMID 11298324]
18. Phosphorylation at Ser1084 by PRKCA [HPRD, KEA, PhosphoSite, SIGNOR; PMID 11298324, 20166139]
19. Phosphorylation at Ser1085 by CSNK2B [HPRD, KEA, SIGNOR; PMID 11298324]

Intercellular roles and location: cell surface, extracellular, intracellular, plasma membrane, plasma membrane transmembrane, receptor, secreted, secreted receptor, transmembrane
NetPath pathways: TNF-related weak inducer of apoptosis (TWEAK)

Target: CD163
Identifier: Q86VB7
Protein name: Scavenger receptor cysteine-rich type 1 protein M130